MNXR135796: fructose 6-phosphate aldolase

Reaction: beta-D-fructose 6-phosphate (MNXM1107898) = D-glyceraldehyde 3-phosphate (MNXM1372045) + dihydroxyacetone (MNXM460)
Mass and charge balanced.
EC numbers: 4.1.2; 4.1.2.-

The same reaction in each source database:
- MetaCyc RXN0-313: beta-D-fructofuranose 6-phosphate <=> dihydroxyacetone + D-glyceraldehyde 3-phosphate
- Rhea 28002: beta-D-fructose 6-phosphate = dihydroxyacetone + D-glyceraldehyde 3-phosphate
- ModelSEED rxn08429 (fructose 6-phosphate aldolase; F6PA): D-fructose-6-phosphate = Glyceraldehyde3-phosphate + Glycerone
- ModelSEED rxn26038 (RXN0-313.c): beta-D-Fructose 6-phosphate = Glyceraldehyde3-phosphate + Glycerone
